Curated lipid reactions of one Danio rerio enzyme (SwissLipids):

- androst-4-ene-3,17-dione + NADPH + H(+) => testosterone + NADP(+) [RHEA:14983]
- H+ + 3beta-hydroxyandrost-5-en-17-one + NADPH => androst-5-en-3beta,17beta-diol + NADP+ [RHEA:46629]
- 1 H+ + 1 3beta-hydroxy-5alpha-androstan-17-one + 1 NADPH => 1 NADP+ + 1 5alpha-androstane-3beta,17beta-diol [RHEA:53481]
- 1 androst-4-ene-3,11,17-trione + 1 H+ + 1 NADPH => 1 17beta-hydroxyandrost-4-ene-3,11-dione + 1 NADP+ [RHEA:53485]
- 1 NADPH + 1 H+ + 1 11beta-hydroxyandrost-4-ene-3,17-dione => 1 NADP+ + 1 11beta,17beta-dihydroxyandrost-4-ene-3-one [RHEA:53489]

Name of this entry: hsd17b3  (17-beta-hydroxysteroid dehydrogenase type 3, Q6QA32), Danio rerio.